UBE2G2 (Homo sapiens): relations recorded in Comparative Toxicogenomics Database
This database curates links between chemicals and genes. Its gene-to-gene pairs are inferred by rule, often only because both genes are linked to the same chemical, so the cited papers may not show a direct effect.

UBE2G2 is affected by 17beta-estradiol [PMID 31614463]; 2,3,7,8-tetrachlorodibenzodioxine [PMID 22903824, 33387578]; Bisphenol B [PMID 34186270]; CGP 52608 [PMID 28238834]; Gold [PMID 36057382]; L-serine [PMID 29098664]; N(alpha)-methyl-L-tryptophan [PMID 31054353]; N-methyl-4-phenylpyridinium [PMID 25234470]; all-trans-retinoic acid [PMID 33167477]; atrazine [PMID 22378314]; benzo[a]pyrene [PMID 27901495]; bisphenol A [PMID 29275510, 31601247, 32145629]; cadmium dichloride [PMID 23741332, 25596134, 26472689, 33453195]; cidofovir anhydrous [PMID 25596134]; cisplatin [PMID 25596134]; clodronic acid [PMID 25596134]; cobalt dichloride [PMID 19320972]; crocidolite asbestos [PMID 29523930]; cyclosporin A [PMID 25596134]; dicrotophos [PMID 28302478]; dioxygen [PMID 25596134]; ethyl methanesulfonate [PMID 23649840]; fulvestrant [PMID 31601247]; ifosfamide [PMID 25596134]; methyl methanesulfonate [PMID 23649840].
UBE2G2 is affected by urethane [PMID 28818685]; valproic acid [PMID 17292431, 23179753, 23527032, 25979313, 27188386, 29154799]; zinc sulfate [PMID 12756304].
UBE2G2 is in a complex with RORA.